Curated chemical-gene interactions, Comparative Toxicogenomics Database
Organism: Rattus norvegicus

The compound results in increased expression of mRNA:
- Creb1, Nfe2l2, Pparg, Sirt1 (PMID 33522649)
- Hspa5 (PMID 34979142)

The compound results in increased expression of protein:
- Cygb, Nfe2l2 (PMID 33522649)

The compound results in decreased expression of mRNA:
- Atf4 (PMID 34979142)

The compound results in decreased expression of protein:
- Nfkbia (PMID 33522649)

Interactions in context:
- the compound inhibits the reaction [Glycerol results in increased expression of BAX protein] (PMID 34409680)
- bisphenol A diglycidyl ether inhibits the reaction [the compound inhibits the reaction [Glycerol results in increased expression of BAX protein]] (PMID 34409680)
- the compound inhibits the reaction [Glycerol results in decreased expression of BCL2 protein] (PMID 34409680)
- bisphenol A diglycidyl ether inhibits the reaction [the compound inhibits the reaction [Glycerol results in decreased expression of BCL2 protein]] (PMID 34409680)
- the compound inhibits the reaction [Glycochenodeoxycholic Acid results in increased activity of CASP3 protein] (PMID 34979142)
- the compound inhibits the reaction [Cisplatin results in decreased expression of CREB1 mRNA] (PMID 33522649)
- the compound inhibits the reaction [Cisplatin results in decreased expression of CYGB protein] (PMID 33522649)
- the compound inhibits the reaction [Glycochenodeoxycholic Acid results in increased expression of DDIT3 mRNA] (PMID 34979142)
- the compound inhibits the reaction [Cisplatin results in increased expression of FOXO3 mRNA] (PMID 33522649)
- the compound inhibits the reaction [Cisplatin results in increased expression of HAVCR1 protein] (PMID 33522649)
- the compound inhibits the reaction [Isoproterenol results in increased activity of HMGCR protein] (PMID 26995004)
- [the compound co-treated with Palmitic Acid] results in increased expression of HSPA5 mRNA (PMID 34979142)
- the compound inhibits the reaction [Cisplatin results in increased expression of IKBKB protein] (PMID 33522649)
- the compound inhibits the reaction [Cisplatin results in increased expression of IL1B protein] (PMID 33522649)
- the compound inhibits the reaction [Streptozocin results in increased expression of IL6 protein] (PMID 36650709)
- the compound inhibits the reaction [Streptozocin results in decreased expression of INS1 protein] (PMID 36650709)
- the compound inhibits the reaction [Streptozocin results in increased expression of JAK2 mRNA] (PMID 36650709)
- the compound inhibits the reaction [Streptozocin results in increased expression of JAK2 protein] (PMID 36650709)
- the compound inhibits the reaction [Glycochenodeoxycholic Acid results in increased phosphorylation of MAPK1 protein] (PMID 34979142)
- the compound inhibits the reaction [Palmitic Acid results in increased phosphorylation of MAPK1 protein] (PMID 34979142)
- the compound inhibits the reaction [Glycochenodeoxycholic Acid results in increased phosphorylation of MAPK3 protein] (PMID 34979142)
- the compound inhibits the reaction [Palmitic Acid results in increased phosphorylation of MAPK3 protein] (PMID 34979142)
- the compound inhibits the reaction [Glycochenodeoxycholic Acid results in increased phosphorylation of MAPK8 protein] (PMID 34979142)
- the compound inhibits the reaction [Palmitic Acid results in increased phosphorylation of MAPK8 protein] (PMID 34979142)
- the compound inhibits the reaction [Cisplatin results in decreased expression of NFE2L2 mRNA] (PMID 33522649)
- the compound inhibits the reaction [Cisplatin results in decreased expression of NFE2L2 protein] (PMID 33522649)
- the compound inhibits the reaction [Cisplatin results in decreased expression of NFKBIA protein] (PMID 33522649)
- the compound inhibits the reaction [Cisplatin results in decreased expression of PPARG mRNA] (PMID 33522649)
- the compound inhibits the reaction [Cisplatin results in increased expression of RELA protein] (PMID 33522649)
- the compound inhibits the reaction [Cisplatin results in decreased expression of SIRT1 mRNA] (PMID 33522649)
- the compound inhibits the reaction [Streptozocin results in increased expression of STAT3 mRNA] (PMID 36650709)
- the compound inhibits the reaction [Streptozocin results in increased expression of STAT3 protein] (PMID 36650709)
- SULT1A1 protein results in increased sulfation of the compound (PMID 11181495)
- the compound inhibits the reaction [Streptozocin results in increased expression of TGFB1 mRNA] (PMID 36650709)
- the compound inhibits the reaction [Streptozocin results in increased expression of TGFB1 protein] (PMID 36650709)
- the compound inhibits the reaction [Cisplatin results in increased expression of TNF protein] (PMID 33522649)
- the compound inhibits the reaction [Streptozocin results in increased expression of TNF protein] (PMID 36650709)
- UGT1A6 gene polymorphism affects the metabolism of the compound (PMID 9429234)
- UGT1A6 protein results in increased metabolism of the compound (PMID 9429234)
- UGT1A7 protein results in increased glucuronidation of the compound (PMID 15502008)
- UGT1A8 protein results in increased glucuronidation of the compound (PMID 15502008)
- UGT2B15 protein results in increased metabolism of the compound (PMID 7574722)

Effects on cell and tissue processes:
- the compound inhibits the reaction [Isoproterenol results in increased cholesterol biosynthetic process], in Heart (PMID 26995004)
- the compound inhibits the reaction [[Streptozocin affects cholesterol metabolic process] which results in decreased abundance of Cholesterol, HDL], in Serum (PMID 36650709)
- the compound inhibits the reaction [[Streptozocin affects cholesterol metabolic process] which results in increased abundance of Cholesterol], in Serum (PMID 36650709)
- the compound inhibits the reaction [[Streptozocin affects cholesterol metabolic process] which results in increased abundance of Cholesterol, LDL], in Serum (PMID 36650709)
- the compound inhibits the reaction [[Streptozocin affects cholesterol metabolic process] which results in increased abundance of Cholesterol, VLDL], in Serum (PMID 36650709)
- the compound inhibits the reaction [Streptozocin results in increased collagen fibril organization], in Myocardium (PMID 36650709)
- the compound inhibits the reaction [Isoproterenol results in increased creatine kinase activity], in Serum (PMID 26995004)
- the compound inhibits the reaction [Streptozocin results in increased creatine kinase activity], in Serum (PMID 36650709)
- the compound inhibits the reaction [[Cisplatin affects creatinine metabolic process] which results in increased abundance of Creatinine], in Serum (PMID 33522649)
- the compound inhibits the reaction [[Glycerol affects creatinine metabolic process] which results in increased abundance of Creatinine], in Serum (PMID 34409680)
- bisphenol A diglycidyl ether inhibits the reaction [the compound inhibits the reaction [[Glycerol affects creatinine metabolic process] which results in increased abundance of Creatinine]], in Serum (PMID 34409680)
- the compound inhibits the reaction [[Glycerol results in increased detection of oxidative stress] which results in decreased abundance of Glutathione], in Kidney (PMID 34409680)
- the compound inhibits the reaction [[Glycerol results in increased detection of oxidative stress] which results in increased abundance of Superoxides], in Kidney (PMID 34409680)
- the compound inhibits the reaction [[Glycerol results in increased detection of oxidative stress] which results in increased abundance of Thiobarbituric Acid Reactive Substances], in Kidney (PMID 34409680)
- the compound inhibits the reaction [[Streptozocin results in increased detection of oxidative stress] which results in decreased abundance of Glutathione], in Myocardium (PMID 36650709)
- the compound inhibits the reaction [[Streptozocin results in increased detection of oxidative stress] which results in increased abundance of Malondialdehyde], in Myocardium (PMID 36650709)
- bisphenol A diglycidyl ether inhibits the reaction [the compound inhibits the reaction [[Glycerol results in increased detection of oxidative stress] which results in decreased abundance of Glutathione]], in Kidney (PMID 34409680)
- bisphenol A diglycidyl ether inhibits the reaction [the compound inhibits the reaction [[Glycerol results in increased detection of oxidative stress] which results in increased abundance of Superoxides]], in Kidney (PMID 34409680)
- bisphenol A diglycidyl ether inhibits the reaction [the compound inhibits the reaction [[Glycerol results in increased detection of oxidative stress] which results in increased abundance of Thiobarbituric Acid Reactive Substances]], in Kidney (PMID 34409680)
- the compound affects glutathione metabolic process, in Kidney (PMID 33522649)
- [the compound affects glutathione metabolic process] which results in increased abundance of Glutathione, in Kidney (PMID 33522649)
- the compound inhibits the reaction [[Cisplatin affects glutathione metabolic process] which results in decreased abundance of Glutathione], in Kidney (PMID 33522649)
- the compound inhibits the reaction [[Glycerol affects glutathione metabolic process] which results in decreased abundance of Glutathione], in Kidney (PMID 34409680)
- bisphenol A diglycidyl ether inhibits the reaction [the compound inhibits the reaction [[Glycerol affects glutathione metabolic process] which results in decreased abundance of Glutathione]], in Kidney (PMID 34409680)
- the compound inhibits the reaction [Cisplatin results in decreased glutathione transferase activity], in Kidney (PMID 33522649)
- the compound inhibits the reaction [Streptozocin results in decreased glutathione transferase activity], in Myocardium (PMID 36650709)
- the compound results in increased glutathione transferase activity, in Kidney (PMID 33522649)
- the compound inhibits the reaction [[Cisplatin affects lipid catabolic process] which results in increased abundance of Malondialdehyde], in Kidney (PMID 33522649)
- the compound inhibits the reaction [[Glycerol affects lipid catabolic process] which results in increased abundance of Thiobarbituric Acid Reactive Substances], in Kidney (PMID 34409680)
- the compound inhibits the reaction [Isoproterenol results in increased lipid catabolic process], in Plasma (PMID 26995004)
- bisphenol A diglycidyl ether inhibits the reaction [the compound inhibits the reaction [[Glycerol affects lipid catabolic process] which results in increased abundance of Thiobarbituric Acid Reactive Substances]], in Kidney (PMID 34409680)
- the compound inhibits the reaction [Palmitic Acid results in increased necrotic cell death], in Hepatocytes, Cells, Cultured (PMID 34979142)
- the compound inhibits the reaction [Isoproterenol results in decreased phospholipid biosynthetic process], in Heart (PMID 26995004)
- the compound inhibits the reaction [[Glycochenodeoxycholic Acid affects reactive oxygen species metabolic process] which results in increased abundance of Reactive Oxygen Species], in Hepatocytes, Cells, Cultured (PMID 34979142)
- the compound inhibits the reaction [[Palmitic Acid affects reactive oxygen species metabolic process] which results in increased abundance of Reactive Oxygen Species], in Hepatocytes, Cells, Cultured (PMID 34979142)
- the compound inhibits the reaction [[Glycerol affects superoxide anion generation] which results in increased abundance of Superoxides], in Kidney (PMID 34409680)
- bisphenol A diglycidyl ether inhibits the reaction [the compound inhibits the reaction [[Glycerol affects superoxide anion generation] which results in increased abundance of Superoxides]], in Kidney (PMID 34409680)
- the compound inhibits the reaction [Cisplatin results in decreased superoxide dismutase activity], in Kidney (PMID 33522649)
- the compound inhibits the reaction [Streptozocin results in decreased superoxide dismutase activity], in Myocardium (PMID 36650709)
- the compound inhibits the reaction [Isoproterenol results in increased triglyceride biosynthetic process], in Heart (PMID 26995004)
- the compound inhibits the reaction [[Streptozocin affects triglyceride metabolic process] which results in increased abundance of Triglycerides], in Serum (PMID 36650709)
- the compound inhibits the reaction [[Cisplatin affects urate metabolic process] which results in increased abundance of Uric Acid], in Serum (PMID 33522649)
- the compound inhibits the reaction [[Glycerol affects urea metabolic process] which results in increased abundance of Urea], in Serum (PMID 34409680)
- bisphenol A diglycidyl ether inhibits the reaction [the compound inhibits the reaction [[Glycerol affects urea metabolic process] which results in increased abundance of Urea]], in Serum (PMID 34409680)

Compound: 7-hydroxycoumarin (MeSH C031477)
